Cyp2f2 (MGI:MGI:88608)
Organism: Mus musculus
Type: Gene Ontology causal activity model

Annotated activities:
- Cyp2f2 acts causally upstream of or within response to toxic substance [mutant phenotype: PMID 16876762]
- Cyp2f2 acts causally upstream of or within naphthalene catabolic process [mutant phenotype: PMID 16876762]